Curated chemical-gene interactions, Comparative Toxicogenomics Database
Organism: Eriocheir sinensis

The compound results in increased expression of mRNA:
- BAX, CASP3 (PMID 35643123)

The compound results in decreased expression of mRNA:
- BCL2 (PMID 35643123)

Effects on cell and tissue processes:
- the compound results in decreased acid phosphatase activity, in Testis (PMID 35643123)
- the compound affects acrosome reaction, in Spermatozoa (PMID 35643123)
- the compound results in increased apoptotic process, in Spermatids (PMID 35643123)
- the compound affects detection of oxidative stress, in Testis (PMID 35643123)
- [the compound affects detection of oxidative stress] which results in increased abundance of Malondialdehyde, in Testis (PMID 35643123)
- the compound results in decreased lactate dehydrogenase activity, in Testis (PMID 35643123)
- the compound affects spermatogenesis, in Spermatozoa (PMID 35643123)
- the compound results in decreased superoxide dismutase activity, in Testis (PMID 35643123)

Compound: Glyphosate (MeSH D000097797)
